Overview of the ferroptosis pathway and potential targets for pharmacological inhibition
Macrophage Death as a Pharmacological Target in Atherosclerosis. Wim Martinet, et al. Front Pharmacol. 2019;10:306. PMC6458279, F5

Overview of the ferroptosis pathway and potential targets for pharmacological inhibition. Lipoxygenases (LOX) and iron catalyze the peroxidation of phospholipids (PL). Peroxidized lipids are reduced by glutathion peroxidase 4 (GPX4), upon simultaneous oxidation of glutathion (GSH). However, excessive lipid peroxidation of membrane phospholipids induces ferroptosis. This may occur when GPX4 is inhibited, e.g., by 1S,3R-RSL3 or altretamin, or when glutathion is absent. The latter can result from inhibition of glutathion synthesis by L-buthionine sulfoximine or from a lack of cystein inside the cells through inhibition of the xc-antiporter system, e.g., by erastin or analogs, sorafenib, glutamate, or S-4-carboxyphenylglycine (S-4-CPG). Ferrostatin, liproxstatin, vitamin E, and deferoxamine are antioxidant compounds known to inhibit ferroptosis. Another way of inhibiting ferroptosis is provided by inhibition of lipid peroxidation itself by blocking LOX enzymes with loxblock-1, -2, -3, or baicalein.

Automatic matches of the figure's words to Homo sapiens gene names (unchecked): GSS, GSR, GPX4, LOX
